Organism: Mus musculus

Ligands in cell-cell communication lists:
Bmp1 (Bone morphogenetic protein 1): listed by NicheNet v1, Yuzwa 2016; predicted
Agt (Angiotensinogen): listed by NicheNet v1; predicted
Avp (Vasopressin-neurophysin 2-copeptin): listed by NicheNet v1; predicted
Cck (Cholecystokinin): listed by NicheNet v1; predicted
Dbh+Slc18a1: listed by CellChatDB v2; Noradrenaline signalling; non-protein signaling
Dbh+Slc18a2: listed by CellChatDB v2; Noradrenaline signalling; non-protein signaling
Dbh+Slc6a2: listed by CellChatDB v2; Noradrenaline signalling; non-protein signaling
Edn1 (Endothelin-1): listed by NicheNet v1; predicted
Edn2 (Endothelin-2): listed by NicheNet v1; predicted
Edn3 (Endothelin-3): listed by NicheNet v1; predicted
Epi (made or released through Th+Ddc+Dbh+Pnmt+Slc18a1+Slc18a2): listed by NeuronChatDB; Neurotransmitter
Epinephrine: listed by MEBOCOST; metabolite receptor
F2 (Prothrombin): listed by NicheNet v1; predicted
Gast (Gastrin): listed by NicheNet v1; predicted
Gcg (Pro-glucagon): listed by NicheNet v1; predicted
Ghrl (Appetite-regulating hormone): listed by NicheNet v1; predicted
Gnrh1 (Progonadoliberin-1): listed by NicheNet v1; predicted
Grp (Gastrin-releasing peptide): listed by NicheNet v1; predicted
Hcrt (Hypocretin neuropeptide precursor): listed by NicheNet v1; predicted
NE (made or released through Th+Ddc+Dbh+Slc18a1+Slc18a2): listed by NeuronChatDB; Neurotransmitter
Nmb (Neuromedin-B): listed by NicheNet v1; predicted
Norepinephrine: listed by MEBOCOST; metabolite receptor
Npff (Pro-FMRFamide-related neuropeptide FF): listed by NicheNet v1; predicted
Nts (Neurotensin/neuromedin N): listed by NicheNet v1; predicted
Oxt (Oxytocin-neurophysin 1): listed by NicheNet v1; predicted
Pmch (Pro-MCH): listed by NicheNet v1; predicted
Pnmt+Slc18a1: listed by CellChatDB v2; Adrenaline signalling; non-protein signaling; PMID 32514164
Pnmt+Slc18a2: listed by CellChatDB v2; Adrenaline signalling; non-protein signaling; PMID 32514165
Prok1 (Prokineticin-1): listed by NicheNet v1; predicted
Qrfp (Orexigenic neuropeptide QRFP): listed by NicheNet v1; predicted
Saa1 (Serum amyloid A-1 protein): listed by NicheNet v1; predicted
Trh (Pro-thyrotropin-releasing hormone): listed by NicheNet v1; predicted
Uts2 (Urotensin-2): listed by NicheNet v1; predicted
Uts2b (Urotensin-2B): listed by NicheNet v1; predicted
Xcl1 (Lymphotactin): listed by NicheNet v1; predicted

Receptor: Adra1a
Protein name: Alpha-1A adrenergic receptor